NtrBC Two-Component Regulatory System

Organism: Escherichia coli K-12 MG1655
Source: EcoCyc 27.1

Identifier: PWY0-1509
Synonyms: Nitrogen Assimilation Two-Component System; NRII-NRI Two-Component Regulatory System
Pathway class: Signal transduction pathways
Evidence: experimental
References: PMID 2874557

Summary:
The NtrBC (NRII-NRI) two-component system controls a transcriptional response to nitrogen starvation. The system comprises a cytoplasmic histidine kinase, NtrB (nitrogen regulator II / NRII), and a DNA binding transcriptional regulator, NtrC (nitrogen regulator I / NRI). The NtrBC pathway is part of a complex regulatory network of cellular processes that control ammonium assimilation in E. coli (see [PMID 24296575]). NtrBC is the second cycle within a bicyclic system which senses and responds to intracellular signals of nitrogen status (see [PMID 9737856]).

Under nitrogen limiting conditions NtrB autophosphorylates and transfers a phosphate to its cognate response regulator NtrC; phosphorylation of NtrC promotes formation of a higher order oligomer which is required for transcription activation [PMID 2874557, 2848245, 2858855]. NtrC regulates transcription of a large number of genes and operons whose products assimilate ammonia, scavenge nitrogen-containing compounds and integrate nitrogen assimilation with other metabolic processes [PMID 11121068]; NtrC is a bacterial enhancer binding protein that activates the alternative σ54 RNA polymerase (see [PMID 10384279, 22933558]).

NtrB also promotes the dephosphorylation of NtrC-phosphate, either by acting directly as a NtrC-phosphate phosphatase or by stimulating NtrC-phosphate autodephosphorylase activity [PMID 2874557, 7901195, 7961767, 7961766] (see also [PMID 7860602, 11931552]). The phosphatase and kinase activities of NtrB are regulated by the homologous signal proteins PII-1 and, to a lesser extent by PII-2, which transduce the nitrogen status of the cell in the form of their uridylylation state. 

Related reviews: [PMID 8094391, 10842746]

Reactions in order:
1. NtrC phosphorylated dimer => DNA-binding transcriptional dual regulator NtrC-phosphorylated (RXN0-7373; location: cytosol)
   no enzyme is linked to this step in the database
2. DNA-binding transcriptional dual regulator NtrC + NtrB-N-phospho-L-histidine => NtrC phosphorylated dimer + protein histidine kinase NtrB (RXN0-7372; location: cytosol)
   no enzyme is linked to this step in the database
3. NtrC phosphorylated dimer [cytosol] => DNA-binding transcriptional dual regulator NtrC [cytosol] (RXN0-7380)
   no enzyme is linked to this step in the database
4. protein histidine kinase NtrB [cytosol] + ATP [cytosol] => NtrB-N-phospho-L-histidine [cytosol] + ADP [cytosol] (EC 2.7.13.3; NRIIPHOS-RXN)
   no enzyme is linked to this step in the database

Genes (2): glnL, glnG
